IPO8 (importin 8)
Signalling relations curated in SPIKE. Organism: Homo sapiens.

Interacts with: AGO1 [PMID 19167051]; AGO4 [PMID 19167051]; KPNB1 (IP) [PMID 16713569]; TRADD (Y2H) [PMID 14743216, 17145710]; ATXN1 (IP) [PMID 16713569]; SRP19 (IP) [PMID 16713569]; TNFRSF1B (Y2H) [PMID 14743216, 17145710]; TNFRSF1A (Y2H) [PMID 14743216, 17145710]; AGO3 (IP) [PMID 19167051]; AGO2 (IP) [PMID 19167051]; ARFGAP2 (IP) [PMID 16713569]; RANGAP1 (IP) [PMID 16713569]; UPF1 (IP) [PMID 16713569]